D-xylose degradation to ethylene glycol (engineered)

Organisms with evidence: Caulobacter vibrioides CB15, Escherichia coli str. K-12 substr. MG1655, Haloferax volcanii, Saccharolobus solfataricus P2, Saccharolobus solfataricus
Source: MetaCyc
The source copy stores no step order; order and directions below are inferred from shared metabolites.

Steps:
1. aldehydo-D-xylose + NAD+ + H2O => D-xylonate + NADH + 2 H+ (RXN-14022)
   enzyme: D-xylose dehydrogenase, gene not recorded
   enzyme: D-xylose dehydrogenase [Caulobacter crescentus], encoded by xylB
2. D-xylonate => H2O + 2-dehydro-3-deoxy-D-arabinonate (EC 4.2.1.82; XYLONATE-DEHYDRATASE-RXN)
   enzyme: D-xylonate dehydratase [Escherichia coli], encoded by yagF (b0269); located in cytosol
   enzyme: D-xylonate dehydratase [Haloferax volcanii], encoded by xad (HVO_B0038A)
   enzyme: D-xylonate dehydratase [Escherichia coli], encoded by yjhG (b4297); activated by Mn2+, Mg2+; located in cytosol
   enzyme: xylonate dehydratase [Caulobacter crescentus], encoded by xylD (A0A0H3C6H6); cofactors: Mg2+, a [FeS] iron-sulfur cluster
   enzyme: D-xylonate dehydratase [Sulfolobus solfataricus], encoded by SSO26655 (Q97VG1)
3. 2-dehydro-3-deoxy-D-arabinonate <=> glycolaldehyde + pyruvate (EC 4.1.2.28; 4.1.2.28-RXN)
   enzyme: 2-dehydro-3-deoxy-D-pentonate aldolase [Escherichia coli], encoded by yagE (b0268), yjhH (b4298); located in cytosol
   enzyme: 2-dehydro-3-deoxy-D-arabinonate aldolase [Sulfolobus solfataricus], encoded by SSO224174 (O54288)
4. glycolaldehyde + NADPH + H+ <=> ethylene glycol + NADP+ (EC 1.1.1.2; RXN-14023)
   enzyme: glycolaldehyde reductase [Escherichia coli], encoded by yqhD (b3011); located in cytosol

Genes (10): xylB, yagF, xad, yjhG, xylD, SSO26655, yagE, SSO224174, yjhH, yqhD

Identifier: PWY-7178
Pathway class: D-xylose Degradation
Expected taxonomic range: Pseudomonadota
